Antheraxanthin (cpd05486) in ModelSEED biochemistry

formula C40H56O3, charge 0, mass 584.0; SMILES CC1=C(/C=C/C(C)=C/C=C/C(C)=C/C=C/C=C(C)/C=C/C=C(C)/C=C/[C@@]23O[C@]2(C)C[C@@H](O)CC3(C)C)C(C)(C)C[C@H](O)C1; InChIKey OFNSUWBAQRCHAV-OYQUVCAXSA-N

Synonyms: (3R,3'S,5'R,6'S)-5',6'-dihydro-5',6'-epoxy-beta,beta-carotene-3,3'-diol; 5,6-epoxy-5,6-dihydro-beta,beta-carotene-3,3'-diol; all-trans-antheraxanthin

KEGG C08579; MetaCyc CPD1F-131; ChEBI 27867; BiGG anxan

Formed in:
- NADH + O2 + H+ + Zeaxanthin => H2O + NAD + Antheraxanthin (rxn04755, EC 1.14.13.90)
- L-Ascorbate + H+ + Violaxanthin <=> H2O + Dehydroascorbate + Antheraxanthin (rxn04962, EC 1.10.99.3)
- NADPH + O2 + H+ + Zeaxanthin => H2O + NADP + Antheraxanthin (rxn04978, EC 1.14.13.90)
- O2 + H+ + Zeaxanthin + NADH-P-OR-NOP <=> H2O + Antheraxanthin + NAD-P-OR-NOP (rxn24540, EC 1.14.13.90)
- NADPH + O2 + Zeaxanthin => NADP + Antheraxanthin (rxn30818)
- NADH + O2 + Zeaxanthin => NAD + Antheraxanthin (rxn30935)
- H2O + Zeaxanthin => L-Ascorbate + H+ + Antheraxanthin (rxn40893)
- O2 + 2 H+ + Zeaxanthin + 2 Reduced-ferredoxins <=> H2O + Antheraxanthin + 2 Oxidized-ferredoxins (rxn43280)
- L-Ascorbate + H+ + Violaxanthin <=> H2O + Antheraxanthin + L-dehydroascorbate (rxn48981)
- O2 + 2 H+ + Zeaxanthin + 2 reduced [2Fe-2S]-[ferredoxin] <=> H2O + Antheraxanthin + 2 oxidized [2Fe-2S]-[ferredoxin] (rxn49595)
Consumed in:
- NADH + O2 + H+ + Antheraxanthin => H2O + NAD + Violaxanthin (rxn04756, EC 1.14.13.90)
- L-Ascorbate + H+ + Antheraxanthin <=> H2O + Dehydroascorbate + Zeaxanthin (rxn04963, EC 1.10.99.3)
- NADPH + O2 + H+ + Antheraxanthin => H2O + NADP + Violaxanthin (rxn04979, EC 1.14.13.90)
- Antheraxanthin <=> Capsanthin (rxn05069, EC 5.3.99.8)
- O2 + H+ + Antheraxanthin + NADH-P-OR-NOP <=> H2O + Violaxanthin + NAD-P-OR-NOP (rxn24544, EC 1.14.13.90)
- NADPH + O2 + Antheraxanthin => NADP + Violaxanthin (rxn30816)
- NADH + O2 + Antheraxanthin => NAD + Violaxanthin (rxn30936)
- O2 + 2 H+ + Antheraxanthin + 2 Reduced-ferredoxins <=> H2O + Violaxanthin + 2 Oxidized-ferredoxins (rxn45533)
- H2O + Antheraxanthin => L-Ascorbate + H+ + Violaxanthin (rxn47736)
- O2 + 2 H+ + Antheraxanthin + 2 reduced [2Fe-2S]-[ferredoxin] <=> H2O + Violaxanthin + 2 oxidized [2Fe-2S]-[ferredoxin] (rxn48941)
- L-Ascorbate + H+ + Antheraxanthin <=> H2O + Zeaxanthin + L-dehydroascorbate (rxn49433)